Heat shock proteins and viral infection
Heat shock proteins and viral infection. Xizhen Zhang, et al. Front Immunol. 2022;13:947789. PMC9389079, F1

Molecular mechanisms of heat shock proteins induced under stress (A) Hsp27 binds to unfolded proteins that accumulate in the cytosol during stress, and then diverts unfolded proteins along the protein folding pathway, ultimately reaching HSP90. (B) In response to oxidative stress, the HSP60-10 complex helps to localize FHIT protein to the mitochondria, where it stabilizes ferredoxin reductase, leading to enhanced production of reactive oxygen species. This in turn triggers cytochrome c release and subsequent activation of the caspase cascade, ultimately causing apoptosis. (C) Following viral invasion, the RLR/MDA5 signaling pathway is activated. HSP27 can specifically stabilize MDA5 during expression to enhance the RLR/MDA5 signaling pathway. In mitochondria, HSP60 interacts with MAVS to increase MAVS-mediated IFN-β promoter activity and the transcriptional levels of IFN-β. Furthermore, it can upregulate MAVS-induced mRNA transcription of IFN-stimulated genes (ISGs). (D) Hsp104/ClpB complexes in host cells process disordered aggregates accumulated following cellular stress as well as ordered aggregates formed after prion infection with the help of the HSP70-40 partner system, dissociating them into component proteins and reactivating them.
